# Dordaviprone hydrochloride (JAN/USAN)
KEGG drug D12734
Also called: Dordaviprone dihydrochloride; Modeyso (TN)

Properties:
* Formula: C24H26N4O. 2HCl
* Exact mass: 458.1640
* Mol weight: 459.41

Efficacy:
* Antineoplastic

Diseases:
* Diffuse midline glioma (H3 K27M mutation)

Targets:
* CLPP
* DRD2

Metabolism:
* Enzyme: CYP3A4; CYP2B6, CYP2C8, CYP2C9, CYP2D6, CYP3A5

Class:
* Metabolizing enzyme substrate
* DG02919  CYP2B6 substrate
* DG02918  CYP2C8 substrate
* DG01642  CYP2C9 substrate
* DG01644  CYP2D6 substrate
* DG01633  CYP3A/CYP3A4 substrate
* DG02913  CYP3A4 substrate
* DG02925  CYP3A5 substrate

Classification:
* Drug groups > Metabolizing enzyme substrate > DG02919  CYP2B6 substrate > DG03280  Dordaviprone
* Drug groups > Metabolizing enzyme substrate > DG02918  CYP2C8 substrate > DG03280  Dordaviprone
* Drug groups > Metabolizing enzyme substrate > DG01642  CYP2C9 substrate > DG03280  Dordaviprone
* Drug groups > Metabolizing enzyme substrate > DG01644  CYP2D6 substrate > DG03280  Dordaviprone
* Drug groups > Metabolizing enzyme substrate > DG01633  CYP3A/CYP3A4 substrate > DG02913  CYP3A4 substrate > DG03280  Dordaviprone
* Drug groups > Metabolizing enzyme substrate > DG02925  CYP3A5 substrate > DG03280  Dordaviprone
* Target-based classification of drugs > G Protein-coupled receptors > Rhodopsin family > Dopamine > DRD2
* Target-based classification of drugs > Peptidases and inhibitors > Serine peptidases > ClpP endopeptidase family > CLPP
* New drug approvals in the USA [br08319.html] > New molecular entities and new therapeutic biological products
* New drug approvals in the USA, Europe and Japan [br08328.html] > Approval dates by FDA, EMA and PMDA
* Drug metabolizing enzymes and transporters [br08309.html] > Drug metabolizing enzymes

Comment:
* Chemical structure group: DG03280
* Product (DG03280): D12734<US>

Cross-references:
* CAS: 1638178-82-1
* PubChem: 497621147
